# Progesterone
KEGG compound C00410
Also called: 4-Pregnene-3,20-dione

Properties:
Formula: C21H30O2
Exact mass: 314.2246
Mol weight: 314.46

Reactions:
20alpha-Hydroxy-4-pregnen-3-one + NAD+ <=> Progesterone + NADH + H+ (R02207, EC 1.1.1.149)
5alpha-Pregnane-3,20-dione + NADP+ <=> Progesterone + NADPH + H+ (R02208, EC 1.3.1.22)
20alpha-Hydroxy-4-pregnen-3-one + NADP+ <=> Progesterone + NADPH + H+ (R02209, EC 1.1.1.149)
Progesterone + Oxygen + NADPH + H+ <=> Testosterone acetate + NADP+ + H2O (R02210, EC 1.14.13.54)
Progesterone + [Reduced NADPH---hemoprotein reductase] + Oxygen <=> 17alpha-Hydroxyprogesterone + [Oxidized NADPH---hemoprotein reductase] + H2O (R02211, EC 1.14.14.19)
Progesterone + Reduced acceptor + Oxygen <=> Testosterone acetate + Acceptor + H2O (R02212, EC 1.14.99.4)
Progesterone + [Reduced NADPH---hemoprotein reductase] + Oxygen <=> 11-Deoxycorticosterone + [Oxidized NADPH---hemoprotein reductase] + H2O (R02213, EC 1.14.14.16)
Progesterone + [Reduced NADPH---hemoprotein reductase] + Oxygen <=> 11alpha-Hydroxyprogesterone + [Oxidized NADPH---hemoprotein reductase] + H2O (R02214, EC 1.14.14.197)
5beta-Pregnane-3,20-dione + Acceptor <=> Progesterone + Reduced acceptor (R02215, EC 1.3.99.6)
Pregnenolone + NAD+ <=> Progesterone + NADH + H+ (R02216, EC 1.1.1.145, 5.3.3.1)
Progesterone + 2 Reduced ferredoxin + Oxygen + 2 H+ <=> 11beta-Hydroxyprogesterone + 2 Oxidized ferredoxin + H2O (R02218, EC 1.14.15.4)
Progesterone + NADPH + H+ <=> 5beta-Pregnane-3,20-dione + NADP+ (R02219, EC 1.3.1.3, 1.3.99.6)
Progesterone + 2 Reduced [2Fe-2S] ferredoxin + Oxygen <=> 15beta-Hydroxyprogesterone + 2 Oxidized [2Fe-2S] ferredoxin + H2O (R09587, EC 1.14.15.8)

Pathways:
Steroid hormone biosynthesis (map00140)
Metabolic pathways (map01100)
Neuroactive ligand-receptor interaction (map04080)
Oocyte meiosis (map04114)
Ovarian steroidogenesis (map04913)
Progesterone-mediated oocyte maturation (map04914)
Prolactin signaling pathway (map04917)
Aldosterone synthesis and secretion (map04925)
Cortisol synthesis and secretion (map04927)
Cushing syndrome (map04934)
Pathways in cancer (map05200)
Chemical carcinogenesis - receptor activation (map05207)
Prostate cancer (map05215)
Breast cancer (map05224)
Glucocorticoid and mineralocorticoid receptor agonists/antagonists (map07225)
Progesterone, androgen and estrogen receptor agonists/antagonists (map07226)

Modules:
Steroid hormone biosynthesis, cholesterol => pregnenolone => progesterone (M00107)
C21-Steroid hormone biosynthesis, progesterone => corticosterone/aldosterone (M00108)
C21-Steroid hormone biosynthesis, progesterone => cortisol/cortisone (M00109)

Networks:
Steroid hormone biosynthesis (nt06019)
ERK signaling (cancer) (nt06210)
PI3K signaling (cancer) (nt06214)
Nuclear receptor signaling (cancer) (nt06227)
Prostate cancer (nt06272)

Classification:
Compounds with biological roles > Steroids > 21-Carbon atoms > Pregnane derivatives
Compounds with biological roles > Hormones and transmitters > Steroid hormones > Progestagens
Lipids > ST  Sterol lipids > ST02 Steroids > ST0203 C21 steroids (gluco/mineralocorticoids, progestogins) and derivatives

Comment:
Same as: D00066

Cross-references:
CAS: 57-83-0
PubChem: 3700
ChEBI: 17026
LIPIDMAPS: LMST02030159
KNApSAcK: C00034649
PDB-CCD: STR[PDBj]
NIKKAJI: J2.329I
